Pathway figure: Wnt/Beta-catenin signaling pathway and its regulation of mucosal barrier components
Paper: Research progress on regulatory mechanisms of mucosal barriers and their applications in allergic diseases. Yipeng Zhang, et al. Front Immunol. 2026 Jan 27;17(NA). PMC12886358, F1
Possible Homo sapiens genes, matched automatically to the figure's text: CTNNB1, LRP5, APCS, LRP6, CDH1

Caption: Wnt/β-catenin signaling pathway and its regulation of mucosal barrier components.The canonical Wnt/β-catenin pathway in epithelial cells: WNT2b and related ligands bind to the Frizzled–LRP5/6 receptor complex (for example FZD4–LRP5/6), inhibit the β-catenin destruction complex, promote cytoplasmic accumulation and nuclear translocation of β-catenin, and regulate target genes involved in epithelial renewal, TJ proteins, mucins, and extracellular-matrix remodeling. The figure also marks crosstalk with TGF-β/Smad signaling through Smad7 and the β-catenin/Smad4 complex, converging on EMT-related transcription factors such as Snail to fine-tune barrier repair.Key regulatory points(1) Epithelial cells: Wnt/β-catenin maintains epithelial stem-cell proliferation and differentiation, supporting continuous regeneration and homeostasis.(2) TJs: Wnt signaling context-dependently modulates the expression and localization of ZO-1, Claudins, Occludin and E-cadherin; in some tissues, high WNT2b–FZD4 activation is associated with reduced ZO-1/E-cadherin and weakened junctions.(3) Mucus layer: Wnt/β-catenin promotes goblet-cell differentiation and regulates mucin genes such as MUC2 and MUC5AC, contributing to mucus-layer formation and functional maintenance.(4) Basement membrane/ECM: Wnt signaling regulates MMPs and ECM components (for example fibronectin and type IV collagen) to participate in basement-membrane repair; its interaction with TGF-β/Smad (Smad7 and the nuclear β-catenin/Smad4–Snail axis) coordinates EMT intensity and barrier-repair efficiency
